Regulator: dutasteride
Type: chemical
Organism: Homo sapiens
Identifier: CHEBI:521033

Targets:
1. dutasteride (chemical) up-regulates ESR2 by chemical activation. Other